MNXR202792: reaction in the MetaNetX namespace

Reaction: a fatty acid (MNXM1371144) + a 2-acylglycerol (MNXM734332) = a 1,2-diacylglycerol (MNXM738568) + H2O (WATER)
Not balanced or not checked.
Compounds:
- a fatty acid (MNXM1371144; chebi:28868), CO2*, charge -1, SMILES [*]C(=O)[O-]
- a 2-acylglycerol (MNXM734332; chebi:17389), C4H7O4*, charge 0, SMILES [*]C(=O)OC(CO)CO
- a 1,2-diacylglycerol (MNXM738568; chebi:49172), C5H6O5*2, charge 0, SMILES [*]C(=O)OCC(CO)OC([*])=O
- H2O (WATER; mnx:WATER), H2O, charge 0, SMILES [H]O[H]

The same reaction in each source database:
- Rhea 78015: a 1,2-diacylglycerol + H2O = a 2-acylglycerol + a fatty acid + H(+)
